(5-Formylfuran-3-yl)methyl phosphate + Orthophosphate + 2 H2O <=> 2 D-Glyceraldehyde 3-phosphate
KEGG reaction R10935

Equation:
(5-Formylfuran-3-yl)methyl phosphate + Orthophosphate + 2 H2O <=> 2 D-Glyceraldehyde 3-phosphate

Compounds:
* H2O (C00001, H2O)
* Orthophosphate (C00009, H3PO4)
* D-Glyceraldehyde 3-phosphate (C00118, C3H7O6P)
* (5-Formylfuran-3-yl)methyl phosphate (C20954, C6H7O6P)

Substrate-product pairs:
* D-Glyceraldehyde 3-phosphate / (5-Formylfuran-3-yl)methyl phosphate (RC03315)

Pathways:
* Methane metabolism (map00680)
* Metabolic pathways (map01100)
* Biosynthesis of cofactors (map01240)

Modules:
* Methanofuran biosynthesis (M00935)

Enzymes:
* (5-formylfuran-3-yl)methyl phosphate synthase (EC 4.2.3.153)

Orthologs:
* (5-formylfuran-3-yl)methyl phosphate synthase (mfnB, K09733)

Cross-references:
* RHEA: 43539
